trans-zeatin-O-glucoside-7-N-glucoside (cpd24529) in ModelSEED biochemistry

formula C22H33N5O11, charge 0, mass 543.0; SMILES C/C(=C\CNc1ncnc2c1ncn2[C@H]1O[C@H](CO)[C@@H](O)[C@H](O)[C@H]1O)CO[C@H]1O[C@H](CO)[C@@H](O)[C@H](O)[C@H]1O; InChIKey DTPCZPXFOQSQNC-YDZGMUMUSA-N

MetaCyc CPD-4622

Formed in:
- O-beta-D-Glucosylzeatin + UDP-GLUCOSE <=> UDP + H+ + trans-zeatin-O-glucoside-7-N-glucoside (rxn24003, EC 2.4.1.-)
- UDP-glucose + O-beta-D-Glucosylzeatin <=> UDP + H+ + trans-zeatin-O-glucoside-7-N-glucoside (rxn24004, EC 2.4.1.-)